AMP biosynthesis via de novo pathway in Acetivibrio thermocellus (strain ATCC 27405 / DSM 1237 / JCM 9322 / NBRC 103400 / NCIMB 10682 / NRRL B-4536 / VPI 7372) (Clostridium thermocellum)

Class: Purine metabolism

Sub-pathway: AMP from IMP
Step 1 of 2: Adenylosuccinate synthetase, gene purA (Cthe_3093), UniProt A3DK09, EC 6.3.4.4
  IMP + L-aspartate + GTP = N(6)-(1,2-dicarboxyethyl)-AMP + GDP + phosphate + 2 H(+) [RHEA:15753]
  Cofactors: Mg(2+)
  Location: Cytoplasm
  Evidence for the pathway: by sequence model
